Reactions and enzymes of one metabolic pathway
- glucose-1-phosphate thymidylyltransferase (EC 2.7.7.24) [Escherichia coli K-12 rfbA, rffH; Bacillus subtilis subsp. subtilis str. 168 rmlA]; UTP-monosaccharide-1-phosphate uridylyltransferase (EC 2.7.7.64) [Arabidopsis thaliana USP]; UTP-glucose-1-phosphate uridylyltransferase (EC 2.7.7.9) [Homo sapiens UGP2; Mus musculus Ugp2; Saccharomyces cerevisiae S288C UGP1, YHL012W; Escherichia coli K-12 galF, galU; Arabidopsis thaliana GLCNAC1PUT2, UGP1, UGP2, UGP3; Bacillus subtilis subsp. subtilis str. 168 gtaB, yngB, ytdA]: dTTP + alpha-D-glucose 1-phosphate = diphosphate + dTDP-alpha-D-glucose
   note: natural substrates
   ids: KEGG R02328; MetaCyc DTDPGLUCOSEPP-RXN; SABIO-RK 2281,8935; BRENDA BR47871,BS426212
- dTDP-3,4-didehydro-2,6-dideoxy-alpha-D-glucose 3-reductase (EC 1.1.1.384): dTDP-4-dehydro-2,6-dideoxy-alpha-D-glucose + NADP+ = dTDP-3,4-didehydro-2,6-dideoxy-alpha-D-glucose + NADPH + H+
   note: natural substrates
   ids: KEGG R05526; MetaCyc RXN-16262; BRENDA BR51206
- dTDP-4-dehydro-6-deoxy-alpha-D-glucopyranose 2,3-dehydratase (EC 4.2.1.159); no enzyme assigned: dTDP-4-dehydro-6-deoxy-alpha-D-glucopyranose = dTDP-2,6-dideoxy-D-glycero-hex-2-enos-4-ulose + H2O
   note: natural substrates
   ids: KEGG R06428; MetaCyc RXN-12404; BRENDA BR51536
-  (EC 5.1.3): dTDP-4-oxo-2,6-dideoxy-D-glucose <=> dTDP-4-oxo-2,6-dideoxy-L-mannose
   note: natural substrates
   ids: KEGG R08597; MetaCyc RXN-12928
- dTDP-glucose 4,6-dehydratase (EC 4.2.1.46) [Escherichia coli K-12 rfbB, rffG; Bacillus subtilis subsp. subtilis str. 168 rfbB]; UDP-glucose 4,6-dehydratase (EC 4.2.1.76) [Homo sapiens TGDS; Mus musculus Tgds; Arabidopsis thaliana RHM1, RHM2, RHM3]: dTDP-alpha-D-glucose = dTDP-4-dehydro-6-deoxy-alpha-D-glucose + H2O
   note: natural substrates
   ids: KEGG R06513; MetaCyc DTDPGLUCDEHYDRAT-RXN; SABIO-RK 2648,8948; BRENDA BR425
-  (EC SPONTANEOUS); dTDP-4-dehydro-6-deoxy-alpha-D-glucopyranose 2,3-dehydratase (EC 4.2.1.159): dTDP-2,6-dideoxy-D-glycero-hex-2-enos-4-ulose = dTDP-3,4-didehydro-2,6-dideoxy-alpha-D-glucose
   note: natural substrates
   ids: MetaCyc RXN-12943; BRENDA BR51537
- no enzyme assigned;  (EC 1.1.1): dTDP-4-oxo-2,6-dideoxy-L-mannose + NADPH + H+ <=> dTDP-L-olivose + NADP+
   note: 4-oxoreductase,AveB4 OleU; natural substrates
   ids: KEGG R06434; MetaCyc RXN-12929
Gene names in square brackets are Swiss-Prot proteins with that EC number.

Pathway: dTDP-beta-L-olivose biosynthesis (MetaCyc pathway; reactions matched in BKMS-react)